A lipid-related gene of Arabidopsis thaliana (LIPID MAPS Proteome Database).

EC Number: 1.14.13.72
Summary: Encodes a member of the SMO1 family of sterol 4alpha-methyl oxidases. More specifically functions as a 4,4-dimethyl-9beta,19-cyclopropylsterol-4alpha- methyl oxidase.
Catalytic Activity: 3-beta-hydroxy-4-beta-methyl-5-alpha-cholest- 7-ene-4-alpha-carbaldehyde + NAD(P)H + O(2) = 3-beta-hydroxy-4- beta-methyl-5-alpha-cholest-7-ene-4-alpha-carboxylate + NAD(P)(+) + H(2)O. {ECO:0000269 PubMed:14653780}.
Catalytic Activity: 4,4-dimethyl-5-alpha-cholest-7-en-3-beta-ol + NAD(P)H + O(2) = 4-beta-hydroxymethyl-4-alpha-methyl-5-alpha- cholest-7-en-3-beta-ol + NAD(P)(+) + H(2)O. {ECO:0000269 PubMed:14653780}.
Catalytic Activity: 4-beta-hydroxymethyl-4-alpha-methyl-5-alpha- cholest-7-en-3-beta-ol + NAD(P)H + O(2) = 3-beta-hydroxy-4-beta- methyl-5-alpha-cholest-7-ene-4-alpha-carbaldehyde + NAD(P)(+) + 2 H(2)O. {ECO:0000269 PubMed:14653780}.
Cofactor: Name=Fe cation; Xref=ChEBI:CHEBI:24875; Evidence={ECO:0000250};
Function: Non-heme iron oxygenase involved in sterols biosynthesis. 4,4-dimethyl-9-beta,19-cyclopropylsterols such as 24-methylenecycloartanol are the preferred substrates. {ECO:0000269 PubMed:14653780}.
Similarity: Belongs to the sterol desaturase family. {ECO:0000305}.
Subcellular Location: Endoplasmic reticulum membrane {ECO:0000250}; Multi-pass membrane protein {ECO:0000250}.
KEGG pathways: Metabolic pathways; Steroid biosynthesis
Reactome pathways: Bile acid and bile salt metabolism; Synthesis of bile acids and bile salts
GO function: C-4 methylsterol oxidase activity (IMP); iron ion binding (IEA)
GO process: fatty acid biosynthetic process (IEA); sterol biosynthetic process (IMP)
GO component: endoplasmic reticulum (IEA); integral component of membrane (IEA); membrane (TAS)
Domains: Fatty_acid_hydroxylase

The entry described above is SMO1-1, sterol-4alpha-methyl oxidase 1-1 (Arabidopsis thaliana).